Automatic matches of the figure's words to Homo sapiens gene names (unchecked): CDK14, TCF3, BCL6, IGF1, CDKN1A, SPINT1, JUP

Caption: H2A.Z acetylation by lincZNF337-AS1 via KAT5 implicated in the transcriptional misregulation in cancer signaling pathway in HCC. Fig.S Bioinformatics data analysis. a–b Heat maps and volcanograms of 23 pairs of HCC and paired paracancer tissues analyzed using RNA-seq in the GEO database(Software: R pheatmap and ggplot2, R package). c–d Heat maps and volcanograms of the three pairs of HCC and paired paracancer tissues analyzed by RNA-seq(Software: R pheatmap and ggplot2, R package). e Graphical comparison of the two groups of gene transcriptome data analyzed using RNA-seq, smooth curve, indicating high consistency of data(Software: ggplot2, R package) (Fig. S) Flow cytometry analysis was conducted for detecting the cell cycle. The data are expressed in terms of mean ± SD (Student’s t-test; *P < 0.05; **P < 0.01; n = 3 in each group) (Fig. S) Verification of downstream target genes of H2A.Z. a Schematic diagram of transcriptional misregulation in the cancer signaling pathway, E47 synonymsTCF3; p21 synonyms CDKN1A; PFTK1 synonyms CDK14; plakoglobin synonyms JUP. b Chip-qPCR assay identifies the downstream target genes of H2A.Z. The data are expressed in terms of mean ± SD (Student’s t-test; ***P < 0.001; ****P < 0.0001; n = 3 in each group) (Fig. S) Verification of downstream target genes of BCL6 and knockdown identification of lincZNF337-AS1 in vitro. a Chip-qPCR assay identifies the downstream target genes of H2A.Z. b–e Identification of lincZNF337-AS1 gene knockdown effect by qRT-PCR and ISH in HCC cell lines and H2A.Z overexpression HCC cell lines(Scale bars: 20 μm). The data are expressed in terms of mean ± SD (Student’s t-test; ***P < 0.001; ****P < 0.0001; n = 3 in each group) (Fig. S) analysis of the in vitro transcription products. a Electrophoretic images of PCR products after plasmid amplification, the Maker strip size from top to bottom is in order: 5 K, 3 K, 2k, 1.5 K, 1 K, 750 bp, 500 bp, 250 bp, 100 bp. b Electrophoretogram of transcription products in vitro, Maker strip size from top to bottom: 2k 1 K 750 bp 500 bp 250 bp 100 bp (n = 3 in each group).
Paper: H2A.Z acetylation by lincZNF337-AS1 via KAT5 implicated in the transcriptional misregulation in cancer signaling pathway in hepatocellular carcinoma. Yin Yuan, et al. Cell Death Dis. 2021 Jun;12(6):609. PMC8197763, F8
Pathway figure: Action mechanism of H2A.Z in HCC
